# MYOD1 (myogenic differentiation 1)

Organism: Homo sapiens
Source: OmniPath curated transcription factor targets

Targets, with the resources that list them (15):
- ACACB (acetyl-CoA carboxylase beta): CollecTRI, DoRothEA, DoRothEA-A, ExTRI, GEREDB, HTRI, HTRIdb, TRRUST; PMID 11076940, 12642900
- ACTC1 (actin alpha cardiac muscle 1): CollecTRI, DoRothEA, DoRothEA-A, ORegAnno, PAZAR; PMID 2123467, 9571041
- CCND3 (cyclin D3): CollecTRI, SIGNOR; PMID 10373569
- CDKN1A (cyclin dependent kinase inhibitor 1A): CollecTRI, ExTRI, GEREDB, NTNU.Curated, SIGNOR; PMID 10373569, 14749395, 16351709, 17959144, 18211587, 18521215, 25211658
- DES (desmin): CollecTRI, DoRothEA, ExTRI, GEREDB, HOCOMOCO, PAZAR, Pavlidis2021, SIGNOR; PMID 17950683, 25653159, 8062833, 8276797, 8382796, 9497371, 9502427, 9571041
- DMD (dystrophin): CollecTRI, DoRothEA, ExTRI, GEREDB, NTNU.Curated, PAZAR; PMID 11259421, 1316911, 22727434, 8784808, 9571041
- HBEGF (heparin binding EGF like growth factor): CollecTRI, DoRothEA, ExTRI, GEREDB, TRRUST; PMID 22641673, 7629148
- ITGA7 (integrin subunit alpha 7): CollecTRI, SIGNOR; PMID 8798472
- MB (myoglobin): ARACNe-GTEx, DoRothEA, PAZAR; PMID 9571041
- MYOG (myogenin): ARACNe-GTEx, CollecTRI, DoRothEA, ExTRI, NTNU.Curated, PAZAR, SIGNOR; PMID 10548518, 11279181, 11784084, 12101422, 12578986, 12694204, 12782625, 15149596 and 23 more
- PJA1 (praja ring finger ubiquitin ligase 1): CollecTRI, SIGNOR; PMID 28067271
- RB1 (RB transcriptional corepressor 1): CollecTRI, ExTRI, GEREDB, Pavlidis2021, SIGNOR; PMID 10373569, 10601020, 10801445, 12665587, 16936743, 20053773, 7970718
- SLC9A2 (solute carrier family 9 member A2): CollecTRI, DoRothEA, TRRUST; PMID 11254504
- SP1 (Sp1 transcription factor): CollecTRI, ExTRI, SIGNOR; PMID 10082523, 1662816, 9148896
- VEGFA (vascular endothelial growth factor A): CollecTRI, ExTRI, SIGNOR; PMID 18094043
